Relations of Homo sapiens KRT1 in Comparative Toxicogenomics Database, through Pathway Commons
Gene-to-gene relations here were derived automatically, often by joining two papers through a shared chemical. They need not mean that one gene acts on the other.

KRT1 has its expression controlled by BMP6; CARM1 [PMID 23699174]; CASR [PMID 24658506]; CTNNB1 [PMID 11445543, 12646922, 24658506]; METTL3 [PMID 35363433]; OSM; PRMT1 [PMID 23699174]; WNT5A [PMID 24658506].
KRT1 has its state changed by ABCB1 [PMID 23896426, 25728017]; ABCG2 [PMID 23896426, 37660740]; ALAD [PMID 16341691, 19515364, 20510440, 23896426, 30025905, 30081045]; ALDH2 [PMID 23896426, 28212632]; ATOX1 [PMID 23896426, 32278528]; ATP7A [PMID 11350187, 14985339, 15467011, 15923132, 21336677, 23345593 and 5 more]; ATP7B [PMID 16549536, 23896426, 24368744, 24522273, 32278528]; BACH1 [PMID 23896426, 36096218]; CA1 [PMID 23720494, 23896426]; CLDN3 [PMID 23053666, 23896426]; CLDN4 [PMID 23053666, 23896426]; EGF [PMID 1502195, 23896426]; ESR1 [PMID 23896426, 31689473]; FLOT1 [PMID 22669515, 25895662]; FLOT2 [PMID 22669515, 25895662]; GCLC [PMID 23896426]; GCLM [PMID 23896426, 25728017]; GSTT1 [PMID 23896426, 25728017]; HECTD4 [PMID 23896426, 28212632]; HSPA1B [PMID 16513158, 23896426]; IFNA1 [PMID 16005709, 23896426]; IFNA13 [PMID 16005709, 23896426]; IFNG [PMID 19306086, 23896426]; IL1A [PMID 1502195, 9278552, 23896426]; IL1B [PMID 1502195, 23896426].
KRT1 has its state changed by IL6 [PMID 16513158, 20471814, 21333594, 23896426]; LEP [PMID 10965932, 23896426]; MCOLN1 [PMID 20864526, 23896426]; MIR182 [PMID 22045813, 23896426]; MIR183 [PMID 22045813, 23896426]; MIR96 [PMID 22045813, 23896426]; MT1A [PMID 22995156, 23896426]; MT2A [PMID 20303360, 21328412, 22005883, 23896426]; MTHFR [PMID 23896426, 24583748]; MYL2 [PMID 23896426, 28212632]; NBDY [PMID 23720494, 23896426]; NGB [PMID 19154338, 23896426]; OGA; PPCDC [PMID 23720494, 23896426]; PSEN1 [PMID 21239495, 23896426]; SCO1 [PMID 21563821, 23896426]; SCO2 [PMID 21563821, 23345593, 23896426]; SELENBP1 [PMID 23720494, 23896426]; SLC11A2 [PMID 12388109, 19306086, 22562489, 23896426, 25483413, 28904291]; SLC30A1 [PMID 18615482, 23896426]; SLC30A2 [PMID 17065149, 17126599, 17349999, 19494234, 19496757, 23896426]; SLC30A3 [PMID 17349999, 23896426]; SLC30A5 [PMID 17234632, 23896426]; SLC30A8 [PMID 16984975, 23896426]; SLC31A1 [PMID 23896426, 25594011, 32278528].
KRT1 has its state changed by SLC31A2 [PMID 23896426, 24522273]; SLC39A1 [PMID 11301334, 12888280, 14525987, 15322118, 17126599, 23896426 and 1 more]; SLC39A14 [PMID 23896426, 28904291]; SLC39A4 [PMID 12801924, 14709598, 15322118, 17126599, 17202136, 23896426]; SLC39A6 [PMID 12839489, 17126599, 18272141, 23896426]; SLC39A8 [PMID 18390834, 22345571, 23896426, 26102734, 34822840]; SLC47A1 [PMID 23896426, 27871888]; SLC47A2 [PMID 23896426, 27871888]; SLC4A7 [PMID 17687451, 23896426]; SLC8A1 [PMID 10329968, 23896426]; SMIM1 [PMID 23720494, 23896426]; STIM1 [PMID 23896426, 24953315]; TNF [PMID 7532385, 16513158, 19306086, 22345571, 23896426]; TRPC1 [PMID 23896426, 24953315]; TRPM7 [PMID 23896426, 30770447, 32080757]; TRPV5 [PMID 23896426, 23968883]; TRPV6 [PMID 21146870, 23896426, 23968883]; VDR [PMID 19515364, 20692022, 23433214, 23896426].
KRT1 is affected by (-)-epigallocatechin 3-gallate [PMID 31195006]; 17beta-estradiol [PMID 28701262, 32145629]; 17beta-hydroxy-17-methylestra-4,9,11-trien-3-one [PMID 17152098]; 2,3,7,8-tetrachlorodibenzodioxine [PMID 9525283]; 2-(2-amino-3-methoxyphenyl)chromen-4-one [PMID 21524694]; 9-cis-retinoic acid [PMID 15982314]; Arsenic [PMID 11134558, 19818359, 25304211, 32525701, 35363433]; Bisphenol B [PMID 34186270]; CGP 52608 [PMID 28238834]; Ca ++ [PMID 12069687, 21524694, 24658506]; Copper; Mercury [PMID 19937285]; N(alpha)-methyl-L-tryptophan [PMID 31054353]; SB 203580 [PMID 21524694]; Tungsten carbide [PMID 20105288]; U0126 [PMID 23566955, 32076005]; Zinc deficiency; all-trans-4-oxoretinoic acid [PMID 15982314]; all-trans-retinoic acid [PMID 15982314]; antimonite [PMID 32076005]; arsenite(3-) [PMID 18633435, 32076005]; avobenzone [PMID 31016361]; benzo[a]pyrene [PMID 20064835, 27901495]; beta-naphthoflavone [PMID 32151702]; bis(2-chloroethyl) sulfide [PMID 9665388, 11428642, 12482751, 21524694, 21939433].
KRT1 is affected by bisphenol A [PMID 28701262, 34186270]; bisphenol F [PMID 34186270]; cadmium atom; caffeine [PMID 31195006]; calycosin [PMID 24455688]; cobalt atom [PMID 20105288]; cobalt dichloride [PMID 20105288]; cortisol [PMID 32076005]; cyclosporin A [PMID 21163907]; doxorubicin [PMID 29385562]; enzyme inhibitor [PMID 23301498]; fulvestrant [PMID 28701262]; isotretinoin [PMID 15982314]; ivermectin [PMID 32959892]; lead(0); nickel atom; ozone [PMID 27206323]; paracetamol [PMID 22230336, 26690555]; phenyl isocyanate; potassium dichromate [PMID 23718831]; quercetin [PMID 17292933]; silicon dioxide [PMID 25895662]; sodium arsenate [PMID 35363433]; sodium arsenite [PMID 16356559, 18572023, 19524636, 23566955, 23699174, 29044176 and 1 more]; sodium dodecyl sulfate [PMID 31734321].
KRT1 is affected by titanium dioxide [PMID 30910687]; troglitazone [PMID 32822399]; tyrphostin AG 1478 [PMID 18633435]; urethane [PMID 28818685].
KRT1 is in a complex with RORA.